GINS4 (GINS complex subunit 4 (Sld5 homolog))
Signalling relations curated in SPIKE. Organism: Homo sapiens.

- Member of: RECQ4-MCM (complex); GINS complex (complex)
- Interacts with: GINS2 (IP) [PMID 16189514]; TAF1 (IP) [PMID 16713569]